Pathway figure: Intestinal changes in T2DM
Paper: The role of fecal microbiota transplantation in type 2 diabetes mellitus treatment. Huimei Wang, et al. Front Endocrinol (Lausanne). 2024;15(NA). PMC11671274, F1
Possible Homo sapiens genes, matched automatically to the figure's text: MYD88, PYY, IL1B, IFNG

Caption: Intestinal changes in T2DM. The disordered gut microflora enters the gut tissue through the impaired gut barrier, activating the nucleotide oligomerization domain (NOD)-like receptors (NLRs) signaling pathway of macrophages and the MyD88-dependent TLRs signaling pathway of dendritic cells, and jointly activating Th 1 and Th 17, leading to the occurrence of inflammation. Lipopolysaccharides (LPS) is also involved in inflammation through Toll-like receptors (TLRs). The decrease of Short-chain fatty acids (SCFAs) leads to the decrease of peptide YY (PYY) through G protein-coupled receptor (GPCR) 41, which in turn leads to the decrease of gut motility and nutrient absorption function. At the same time, the decrease of SCFAs, secondary bile acids, indole and Trimethylamine N-Oxide (TMAO) can lead to the decrease of glucagon-like peptide (GLP) and insulin sensitivity through different ways, and then lead to insulin resistance and blood sugar increase
